Protein: LAT2 (linker for activation of T cells family member 2)
Species: Homo sapiens
Database: PhosphoSitePlus regulatory sites
Protein type: Adaptor/scaffold; Membrane protein, integral
UniProt: Q9GZY6

Modified sites with a known effect (3):
- Y136 phosphorylation: EDDDANSyENVLICK | domain LAT2 | function: molecular association, regulation | process: cell differentiation, altered | protein binding: GRB2 (induced) | PMID 14722116
- Y193 phosphorylation: EDEESEDyQNSASIH | domain LAT2 | function: molecular association, regulation | process: cell differentiation, altered | protein binding: GRB2 (induced); PLCG1 (induced) | PMID 14722116; 17993265
- Y233 phosphorylation: EEDGEPDyVNGEVAA | domain LAT2 | function: molecular association, regulation | process: cell differentiation, altered | protein binding: GRB2 (induced); PLCG1 (induced) | PMID 14722116; 17993265
